Compound: Methylcobalamin
KEGG compound C06453
Also called: Methylcob(III)alamin

Properties:
- Formula: C63H91CoN13O14P
- Exact mass: 1343.5878
- Mol weight: 1344.38

Reactions:
- Vanillate + Cob(I)alamin <=> 3,4-Dihydroxybenzoate + Methylcobalamin (R07668, EC 2.1.1.382, 2.1.1.-)
- N-Acetyldemethylphosphinothricin + Methylcobalamin + S-Adenosyl-L-methionine + H+ + e- <=> N-Acetylphosphinothricin + Cob(II)alamin + 5'-Deoxyadenosine + L-Methionine (R08873, EC 2.1.1.326)
- N-Acetyldemethylphosphinothricin tripeptide + Methylcobalamin + S-Adenosyl-L-methionine + H+ + e- <=> N-Acetylbialaphos + Cob(II)alamin + 5'-Deoxyadenosine + L-Methionine (R08875, EC 2.1.1.326)
- Gentamicin A + Methylcobalamin + S-Adenosyl-L-methionine + H+ + e- <=> Gentamicin X2 + Cob(II)alamin + 5'-Deoxyadenosine + L-Methionine (R11293, EC 2.1.1.-)
- Methylcobalamin + Gentamicin X2 + S-Adenosyl-L-methionine <=> Vitamin B12 + Antibiotic G-418 + 5'-Deoxyadenosine + L-Methionine (R11294, EC 2.1.1.390, 2.1.1.-)
- S-Adenosyl-L-methionine + Cob(I)alamin <=> S-Adenosyl-L-homocysteine + Methylcobalamin (R13182, EC 2.1.1.106, 2.1.1.308)
- Methylcobalamin + L-Tryptophan <=> Cob(I)alamin + L-2-Methyltryptophan (R13409, EC 2.1.1.106)
- Methylcobalamin + Cytidine 5'-{[hydroxy(2-hydroxyethyl)phosphonoyl]phosphate} + S-Adenosyl-L-methionine <=> Vitamin B12 + Cytidine 5'-({hydroxy[(S)-2-hydroxypropyl]phosphonoyl}phosphate) + 5'-Deoxyadenosine + L-Methionine (R13410, EC 2.1.1.308)
- Methylcobalamin + N-Acetyldemethylphosphinothricin + S-Adenosyl-L-methionine <=> Vitamin B12 + N-Acetylphosphinothricin + 5'-Deoxyadenosine + L-Methionine (R13412, EC 2.1.1.326)
- Methylcobalamin + (2R,3R,5S)-2-(S-Pantetheinyl)-carbapenam-3-carboxylate + S-Adenosyl-L-methionine <=> Vitamin B12 + (2R,3R,5S,6R)-6-(Methyl)-2-(S-pantetheinyl)-carbapenam-3-carboxylate + 5'-Deoxyadenosine + L-Methionine (R13414, EC 2.1.1.394)
- Methylcobalamin + (2R,3R,5S,6R)-6-(Methyl)-2-(S-pantetheinyl)-carbapenam-3-carboxylate + S-Adenosyl-L-methionine <=> Vitamin B12 + (2R,3R,5S,6R)-6-(Ethyl)-2-(S-pantetheinyl)-carbapenam-3-carboxylate + 5'-Deoxyadenosine + L-Methionine (R13415, EC 2.1.1.394)

Pathways:
- Vitamin digestion and absorption (map04977)
- Cobalamin transport and metabolism (map04980)

Networks:
- Cobalamin transport and metabolism (nt06538)

Comment:
- Same as: D03246

Cross-references:
- CAS: 13422-55-4
- PubChem: 8686
- ChEBI: 28115
- J-GLOBAL: J1.706.550E
